Inhibition, Na+/I- symporter (NIS) leads to Decrease of Thyroidal iodide
Key event relationship 442, AOP-Wiki
Upstream event: Inhibition, Na+/I- symporter (NIS)
Downstream event: Decrease of Thyroidal iodide

Taxa (evidence): human (high), rat (high), mouse (high), Xenopus laevis laevis (moderate)
Life stages: During brain development (high)
Sex: Mixed (high)

Part of:
- Inhibition of Na+/I- symporter (NIS) leads to learning and memory impairment (AOP 54)
- Sodium Iodide Symporter (NIS) Inhibition and Subsequent Adverse Neurodevelopmental Outcomes in Mammals (AOP 134)
- Sodium Iodide Symporter (NIS) Inhibition leading to altered amphibian metamorphosis (AOP 176)

Description:
NIS is a membrane protein implicated in iodide uptake into the follicular cells of the thyroid. Other large anions can be also bound by NIS and inhibit accumulation of iodide into the thyroid by competing binding with iodide (Wolff, 1964).

Biological plausibility:
NIS is a membrane bound glycoprotein and its main physiological function is to transport one iodide ion along with two sodium ions across the basolateral membrane of thyroid follicular cells. It uses the sodium gradient generated by the Na+/K+ ATPase for the active transport of iodide into the thyrocytes (Eskandari et al., 1997). Extensive studies on NIS protein have identified 14 different mutations and each one of them is related to Iodine Transport Deficiencies (ITD) (reviewed in Spitzweg and Morris, 2010). Most of these mutations have been characterized and it is well known that they even lead to the synthesis of truncated protein (Pohlenz et al., 1997; Pohlenz et al., 1998), partial deletions (Kosugi et al., 2002; Tonacchera et al., 2003; Montanelli et al., 2009) or substitutions of amino acids (Matsuda and Kosugi, 1997; Kosugi et al., 1999; Szinnai et al., 2006) that eventually result in total or partial NIS dysfunction. While most of the NIS mutants have been further investigated and the functional relationship between the NIS dysfunction and ITD is well established (reviewed in Darrouzet et al., 2014; Portulano et al., 2014), the exact structural relationship between mutated NIS and ITD still needs to be elucidated and the molecular modelling of the protein would greatly benefit these studies. At the same time, causative link between iodide deficiency, thyroid hormones, and neurodevelopment deffects is well documented (Gilbert et al., 2009).
Recent revision of the affinity constant for perchlorate binding to the NIS symporter based on in vitro and human in vivo data, performed by refitting published in vitro data, in which perchlorate-induced inhibition of iodide uptake via the NIS was measured, yielding a Michaelis-Menten kinetic constant (Km) of 1.5 μm, showed that a 60% lower value for the Km, equal to 0.59 μm. Substituting this value into the PBPK model for an average adult human significantly improved model agreement with the human RAIU data for exposures <100 μg kg-1 day-1 (Schlosser PM, 2016).
The effects of maternal hypothyroidism could also contribute to this KER. During pregnancy TH requirements increase, particularly during the first trimester (Alexander et al. 2004; Leung et al. 2010), due to higher concentrations of thyroxine-binding globulin, placental T4 inner-ring deiodination leading to the inactive reverse T3 (rT3), and transfer of small amounts of T4 to the foetus (during the first trimester foetal thyroid function is absent). Moreover, glomerular filtration rate and clearance of proteins and other molecules are both increased during pregnancy, possibly causing increased renal iodide clearance and a decreased of circulating plasma iodine (Glinoer, 1997). Thus, even though the foetal thyroid can trap iodide by about 12 week of gestation (Fisher and Klein, 1981), high concentrations of maternal perchlorate may potentially decrease thyroidal iodine available to the foetus by inhibiting placental NIS (Leung et al. 2010).
Consequences of TH deficiency depend on the developmental timing of the deficiency (Zoeller and Rovet, 2004). For instance, if the TH deficiency occurs during early pregnancy, offspring show visual attention, visual processing and gross motor skills deficits, while if it occurs later, offspring may show subnormal visual and visuospatial skills, along with slower response speeds and motor deficits. If TH insufficiency occurs after birth, language and memory skills are most predominantly affected (Zoeller and Rovet, 2004).
There are limited data regarding low-level environmental perchlorate exposure and maternal thyroid function during pregnancy. A Chilean study found no increases in TSH or decreases in free thyroxine or urinary iodine concentrations in pregnant women living in three areas (all of which had more than adequate mean urinary iodine levels) with long-term environmental perchlorate exposure (Téllez Téllez et al. 2005). A follow-up analysis of this cohort also confirmed the lack of association between individual urinary iodide or perchlorate concentrations and thyroid function in the pregnant women (Gibbs and Van Landingham, 2008). Studies of large cohorts of first-trimester pregnant women from the U.S., Europe and Argentina found that environmental perchlorate exposure did not affect maternal thyroid function (Pearce et al. 2009).

Empirical evidence:
Many studies have shown inhibition of radioactive iodide uptake by using different cell models and assays. However, there have been identified only few specific NIS inhibitors up to date, while all the others are thought to act through different inhibitory mechanisms. Monovalent anions, others than iodide, are also transported by NIS but Nitrate (NO3-), thiocyanate (SCN-), perchlorate (ClO-4), dysidenin and aryltrifluoroborates are of particular dietary and environmental importance (Jones et al., 1996; Tonacchera et al., 2004; De Groef et al., 2006).
Recent revision of the affinity constant for perchlorate binding to the NIS symporter based on in vitro and human in vivo data, performed by refitting published in vitro data, in which perchlorate-induced inhibition of iodide uptake via the NIS was measured, yielding a Michaelis-Menten kinetic constant (Km) of 1.5 μm, showed that a 60% lower value for the Km, equal to 0.59 μm. Substituting this value into the PBPK model for an average adult human significantly improved model agreement with the human RAIU data for exposures <100 μg kg-1 day-1 (Schlosser PM, 2016).
There are many studies showing the effect of inhibition of NIS on thyroidal iodide uptake:
- Cianchetta et al., 2010 For this study the rat FRTL5 thyroid cell line endogenously expressing NIS, and the monkey kidney fibroblast-like cells (COS-7) transfected with hNIS were used. NIS functionality was assessed with the use of the Yellow Fluorescent Protein (YFP) variant YFP-H148Q/I152L, a genetically encodable biosensor of intracellular perchlorate concentration monitored by real-time fluorescence microscopy. Decrease of YFP-H148Q/I152L fluorescence in FRTL-5 cells occurs as a result of NIS-mediated uptake and binding to the intracellular fluorochrome (Rhoden et al., 2007). The biosensor was used to compare the kinetics of iodide and perchlorate transport by NIS, and to assess the ability of perchlorate to inhibit iodide transport. Additionally, perchlorate was shown to inhibit NIS function (competitive inhibition) by preventing iodide-induced changes in fluorescence of FRTL5 cells. Perchlorate caused a concentration-dependent inhibition of iodide uptake in the initial influx rate (IC50=1.6μM) and in the intracellular concentration of iodide (IC50=1.1μM). Also, both perchlorate and iodide (1–1000 μM) induced concentration-dependent decreases in YFP-H148Q/I152L fluorescence in COS-7 cells expressing hNIS, but had no effect (< 2%) in COS-7 cells lacking hNIS. Additionally, perchlorate induced a significantly smaller decrease in fluorescence (10.6% at 1 mM) than iodide (31.8% at 1 mM iodide). Thus, it was confirmed that the reduction of fluorescence was due to NIS-mediated anion transport into the cells, excluding non-specific effects.
- Tonacchera et al., 2004 Chinese hamster ovary (CHO) cell line had been stably transfected with human NIS and the measurement of iodide uptake was performed with the use of radioactive iodide uptake (RAIU) method. It was shown that the inhibition of iodide uptake was dose-dependent when using the known NIS inhibitors (ClO-4, NO3-, SCN-). Additionally, unlabeled I- (non 125I) was used to investigate the inhibition level of radioiodide uptake and to compare it with the potency of the other monoions, which are known NIS inhibitors. The IC50 values for the studied monoions were the following: ClO4-: IC50 was 1.22 μΜ; SCN-: IC50 was 18.7 μΜ; NO3-: IC50 was 293 μΜ; I-: IC50 was 36.6 μΜ. Finally, the present study investigated the joint effects of simultaneous exposure to multiple RAIU inhibitors, by generating multiple dose-response curves in the presence of fixed concentrations of inhibitors. The results of those experiments indicated a competition between the four anions with similar size for access to the binding sites of the NIS. The prediction model developed in this study, actually suggests that thyroidal iodide uptake is approximately proportional to iodide nutrition for any fixed inhibitor concentration, answering to the question whether dietary iodide can modulate the inhibitory effects of the known environmental goitrogens.
- Waltz et al., 2010 Measurement of iodide uptake was performed with a non-radioactive method. By using the rat thyroid low –serum 5 (FRTL5) cells, which endogenously express NIS, a spectrophotometric assay was developed and the iodide accumulation was determined based on the catalytic reduction of yellow cerium to colorless cerium in the presence of arsenious acid (Sandell-Kolthoff reaction). A dose-dependent inhibition of iodide uptake was shown. The IC50 values for the studied compounds were the following: Sodium perchlorate (NaClO4): IC50 was 0.1 μΜ Sodium thiocyanate (NaSCN): IC50 was 12 μΜ Sodium nitrate (NaNO3): IC50 was 800 μΜ Sodium Tetrafluoroborate (NaBF4): IC50 was 1.2 μΜ
- Lecat-Guillet et al., 2007; 2008a A fully automated radioiodide uptake assay was developed and some known NIS inhibitors were tested. A dose-dependent inhibition of iodide uptake was shown. The IC50 values for the studied compounds were the following: Sodium perchlorate (NaClO4): IC50 was 1 μΜ; Sodium thiocyanate (NaSCN): IC50 was 14 μΜ; Sodium nitrate (NaNO3): IC50 was 250 μΜ; Sodium Tetrafluoroborate (NaBF4): IC50 was 0.75 μΜ. Additionally, a library of 17020 compounds was screened for the identification of new human NIS inhibitors. The identification was based on the magnitude of changes in iodide uptake using Human Embryonic Kidney 293 (HEK293) cells, stably transfected with the hNIS. The same experiments and with similar results were also performed in rat thyroid derived cells (FRTL5), which endogenously express NIS. Compounds that inhibited iodide uptake in a time-dependent manner were considered to act through direct NIS inhibition. In contrast, those compounds that had a delayed effect on iodide uptake were thought to act through a sodium gradient disruption system resulting in indirect inhibition of iodide transport. Perchlorate was used as a positive control in these experiments and, as expected, it blocked iodide uptake immediately and totally throughout the experiment. Dysidenin was also used as a control and the IC50 value identified was 2 μΜ. All the compounds that were used for these experiments were small drug-like molecules that have not been detected in the environment and they were named as ITBs (Iodide Transport Blockers).
- Lecat-Guillet et al., 2008b With the same fully automated radioiodide uptake assay, as described above, new NIS inhibitors were also identified. The organotrifluoroborate (BF3−) was found to inhibit iodide uptake with an IC50 value of 0.4 μM using rat-derived thyroid cells (FRTL5). The biological activity is rationalized by the presence of the ion BF3− as a minimal binding motif for substrate recognition at the iodide binding site.
- Lindenthal et al., 2009 With the use of a patch-clamp technique an analysis of the NIS inhibitors identified by Lecat-Guillet et al., 2008 (named ITB-1 to ITB-10 for "Iodide Transport Blockers") was evaluated in Xenopus oocytes expressing NIS to further assess the inhibitory effect of those molecules specifically on NIS activity. Four of those molecules (ITB-3, ITB-9, ITB-5 and ITB-4) were identified as the most potent, non-competitive NIS inhibitors. The effects of dysidenin were also analyzed with the same technique, as it had been reported to be a specific inhibitor of NIS (Vroye et al., 1998). It was found that dysidenin (50 μM) induced a rapid and reversible inhibition of the iodide (about 40%) of induced current in mNIS-expressing oocytes, but did not evoke any currents in the absence of iodide, suggesting that this effect was due to the inhibition of NIS activity.
- Greer et al., 2002 In human studies, potassium perchlorate was used to predict inhibition of thyroidal iodide uptake by applying the RAIU method. Greer et al., tested body weight adjusted doses of potassium perchlorate and an assessment of RAIU uptake was performed on day 2 and day 14 of treatment and 24 h following treatment termination (on day 15). The NOEL value for inhibition of thyroidal uptake was 0.007 mg/kg-day, while the true NEL value was estimated to be 0.0052 and 0.0064 mg/kg-day. According to the dose-response inhibition of iodide uptake the maximum percentage of iodide inhibition at the doses of 0.0052 and 0.0064 mg/kg-day is 8.3-9.5%, which is physiologically insignificant for a person with dietary sufficient iodine intake.
- Wen et al., 2016 By using human MCF-7 cells, a breast adenocarcinoma cell line, which express inducible NIS in the presence of all-trans retinoic acid (ATRA) it has been shown that inhibition of sterol regulatory element-binding proteins (SREBP) maturation by treatment with 25-hydroxycholesterol (5 µM) for 48 hr reduced ATRA (1 µM)-induced mRNA concentration of NIS and decreased iodide uptake by approximately 20%. This study showed for the first time that the NIS gene and iodide uptake are regulated by SREBP in cultured human mammary epithelial cells.
- Arriagada et al. 2015 This study showed that 2 hr or 5 hr exposure to excess I- (100 μM) respectively in FRTL-5 cells and in ex-vivo rat thyroid gland (removed after single in vivo i.p. injection of 100 μg of I− in 500 μL of distilled water, and analysis of 125I thyroid uptake), induced inhibition of I- uptake through the NIS (~ 30% uptake inhibition after 5 hr in vivo), a process known as the Wolff-Chaikoff effect, which was not associated with a decrease of NIS expression or a change in NIS localization. Incubation of FRTL-5 cells with excess I- for 2 hr increased hydrogen peroxide generation. Also incubation with hydrogen peroxide (100 μM) decreased NIS-mediated I- transport, effect that was reverted by ROS scavengers.

Uncertainties and inconsistencies:
The thyroid system is quite complex and therefore some inconsistent results have been produced by recent studies. For example, it has been observed in healthy volunteers that a 6-month exposure to perchlorate at doses up to 3 mg/d (low doses) had no effect on thyroid function, including inhibition of thyroid iodide uptake as well as serum levels of thyroid hormones, TSH, and Tg (Braverman et al., 2006). However, this study was limited by the small sample size and is obviously underpowered.
The review by Charnley (2008) examines a number of studies where association between perchlorate environmental (low) exposure and thyroid effects were analysed and many inconsistent conclusions have been drawn. For instance, no correlations were found between TH serum levels and urinary iodine concentrations among women exposed to perchlorate participating in the 2000-2001 National Health and Nutrition Examination Survey (NHANES). Available evidence does not support a causal relationship between changes in TH levels and current environmental levels of perchlorate exposure, but does support the conclusion that the US Environmental Protection Agency's reference dose (RfD) for perchlorate is conservatively health-protective. However, potential perchlorate risks are unlikely to be distinguishable from the ubiquitous background of naturally occurring substances present at much higher exposures that can affect the thyroid via the same biological mode of action as perchlorate, such as nitrate and thiocyanate. Therefore, risk management approaches that account for both aggregate and cumulative exposures and that consider the larger public health context in which exposures are occurring are desirable.
Additionally, a more comprehensive study by Pearce et al. (2010) conducted during 2002-2006 on 22,000 women at less than 16-week gestation showed that while low-level perchlorate exposure was ubiquitous in these women (with a median urinary perchlorate concentration of 5 µg/liter in the Turin cohort and 2 µg/liter in the Cardiff cohort), no associations between urine perchlorate concentrations and serum TSH or free T4 in the individual euthyroid or hypothyroid/hypothyroxinemic cohorts were found.
The data assessing the effect of maternal perchlorate exposure in neonates and children and thyroid function remain unclear (Leung et al., 2010).
Decreased iodine intake can decrease TH production, and therefore exposure to perchlorate might be particularly detrimental in iodine-deficient individuals (Leung et al. 2010). Moreover, biologically based dose-response modeling of the relationships among iodide status (e.g., dietary iodine levels), perchlorate dose, and TH production in pregnant women has shown that iodide intake has a profound effect on the likelihood that exposure to goitrogens will produce hypothyroxinemia (Lewandowski et al. 2015).
Consequences of TH deficiency depend on the developmental timing of the deficiency (Zoeller and Rovet, 2004). For instance, if the TH deficiency occurs during early pregnancy, offspring show problems in visual attention, visual processing and gross motor skills, while if it occurs later, offspring may show subnormal visual and visuospatial skills, slower response speeds and motor deficits. If TH insufficiency occurs after birth, language and memory skills are most predominantly affected (Zoeller and Rovet, 2004). Altogether these studies indicate that factors, such as age, gender, developmental stage, and iodide status can affect the impact of perchlorate and other NIS inhibitors. All these variables should be taken into account to explain possible inconsistencies in study findings.

Quantitative understanding:
For this relationship there is not enough data linking quantitatively the inhibition of NIS with the amount of thyroidal uptake. The NIS inhibition is possible to be directly measured by using the fact that the simultaneous transport of 2 Na+ and 1 I- generates a current, which could be easily measured with electrophysiological methods (Eskandari et al., 1997) or with patch clamp techniques (Van Sande et al., 2003). However, the exact stoichiometry of the molecules that are transferred is not yet known, meaning that in some cases it cannot be detected. For example, perchlorate does not cause depolarization of the cellular membrane, as it is thought to be transferred in 1 to 1 stoichiometry with the Na+ (Van Sande et al., 2003). However, I- uptake can also be measured in vivo, as shown in rats i.p. injected with 100 μg of I− in 500 μL of distilled water (known to cause an inhibition of NIS- mediated I- transport), followed by analysis of radioactive 125I thyroid uptake (Arriagada et al. 2015). Further studies are needed to support quantitative evaluation of this KER.

Taxonomic applicability:
Empirical evidence comes from in vitro works using rat follicular cells (Cianchetta et al., 2010; Waltz et al., 2010; Lecat-Guillet et al., 2007; 2008; Lecat-Guillet et al., 2008b), human in vitro cell models (Wen et al., 2016) and in vivo data (Arriagada et al. 2015), as well as Xenopus oocytes (Lindenthal et al., 2009) and Zebrafish (Thienpont et al., 2011).

References:
Alexander EK, Marqusee E, Lawrence J, Jarolim P, Fischer GA, Larsen PR (2004). Timing and magnitude of increases in levothyroxine requirements during pregnancy in women with hypothyroidism. N Engl J Med. 2004 Jul 15;351(3):241-9.
Arriagada AA, Albornoz E, Opazo MC, Becerra A, Vidal G, Fardella C, Michea L, Carrasco N, Simon F, Elorza AA, Bueno SM, Kalergis AM, Riedel CA. (2015). Excess iodide induces an acute inhibition of the sodium/iodide symporter in thyroid male rat cells by increasing reactive oxygen species. Endocrinology. Apr;156(4):1540-51.
Braverman LE, Pearce EN, He X, Pino S, Seeley M, Beck B, Magnani B, Blount BC, Firek A. (2006). Effects of six months of daily low-dose perchlorate exposure on thyroid function in healthy volunteers. J Clin Endocrinol Metab. 91:2721-2724.
Charnley G. (2008) Perchlorate: overview of risks and regulation. Food Chem Toxicol. 46(7):2307-15 (Review).
Cianchetta S, di Bernardo J, Romeo G, Rhoden KJ (2010). Perchlorate transport and inhibition of the sodium iodide symporter measured with the yellow fluorescent protein variant YFP-H148Q/I152L. Toxicol Appl Pharmacol. 243:372-380.
Darrouzet E, Lindenthal S, Marcellin D, Pellequer JL, Pourcher T. (2014). The sodium/iodide symporter: state of the art of its molecular characterization. Biocim Biophys Acta. 1838:244-253.
De Groef B, Decallonne BR, Van der Geyten S, Darras VM, Bouillon R. (2006). Perchlorate versus other environmental sodium/iodide symporter inhibitors: potential thyroid-related health effects. Europ J Endocr. 155:17-25.
Eskandari S, Loo DD, Dai G, Levy O, Wright M, Carrasco N. (1997). Thyroid Na+/I- symporter: mechanism, stoichiometry, and specificity. J Biol Chem 272: 27230-27238.
Fisher DA, Klein AH (1981). Thyroid development and disorders of thyroid function in the newborn. N Engl J Med. 1981 Mar 19;304(12):702-12.
Gibbs JP, Van Landingham C (2008). Urinary perchlorate excretion does not predict thyroid function among pregnant women. Thyroid. Jul; 18(7):807-8.
Gilbert ME, Hedge J, Grant K, Lyke D, Gitata I, Anderson W, et al. (2009) Marginal iodide deficiency, thyroid hormones, and neurodevelopment: developing a model. Toxicol Sci., 108 (S-1):32.
Glinoer D (1997). The regulation of thyroid function in pregnancy: pathways of endocrine adaptation from physiology to pathology. Endocr Rev. Jun;18(3):404-33.
Greer MA, Goodman G, Pleus RC, Greer SE. (2002). Health effects assessment for environmental perchlorate contamination: the dose response for inhibition of thyroidal radioiodine uptake in humans. Environm Health Persp. 110: 927-937.
Jones PA, Pendlington RU, Earl LK, Sharma RK, Barrat MD. (1996). In vitro investigations of the direct effects of complex anions on thyroidal iodide uptake: identification of novel inhibitors. Toxicol. In Vitro. 10: 149-160.
Kosugi S, Bhayana S, Dean HJ. (1999). A novel mutation in the sodium/iodide symporter gene in the largest family with iodide transport defect. J Clin Endocrinol Metab. 84: 3248-3253.
Kosugi S, Okamoto H, Tamada A, Sanchez-Franco F. (2002). A novel peculiar mutation in the sodium/iodide symporter gene in Spanish siblings with iodide transport defect. J Clin Endocrinol Metab. 87: 3830–3836.
Lecat-Guillet N, Merer G, Lopez R, Pourcher T, Rousseau B, Ambroise Y. (2008a). Small-molecule inhibitors of sodium iodide symporter function. Chembiochem 9:889–895.
Lecat-Guillet N, Ambroise Y. (2008b). Discovery of aryltrifluoroborates as potent sodium/iodide symporter (NIS) inhibitors. Chem Med Chem 3:1207–1209.
Lecat-Guillet N, Merer G, Lopez R, Pourcher T, Rousseau B, Ambroise Y. (2007). A 96-well automated radioiodide uptake assay for sodium/iodide symporter inhibitors. Assay Drug Dev Technol 5:535-540.
Leung AM, Pearce EN, Braverman LE (2010). Perchlorate, iodine and the thyroid. Best Pract Res Clin Endocrinol Metab. Feb;24(1):133-41.
Lewandowski TA, Peterson MK2, Charnley G (2015). Iodine supplementation and drinking-water perchlorate mitigation. Food Chem Toxicol. Jun;80:261-70.
Lindenthal S, Lecat-Guillet N, Ondo-Mendez A, Ambroise Y, Rousseau B, Pourcher T. (2009). Characterization of small-molecule inhibitors of the sodium iodide symporter. J Endocrinol 200:357–365.
Matsuda A, Kosugi S. (1997). A homozygous missense mutation of the sodium/iodide symporter gene causing iodide transport defect. J Clin Endocrinol Metab. 82: 3966-3971.
Montanelli L, Agretti P, Marco G, Bagattini B, Ceccarelli C, Brozzi F, Lettiero T, Cerbone M, Vitti P, Salerno M, Pinchera A, Tonacchera M. (2009). Congenital hypothyroidism and late-onset goiter: identification and characterization of a novel mutation in the sodium/iodide symporter of the proband and family members. Thyroid 19: 1419-1425.
Pearce EN, Lazarus JH, Smythe PP, et al. (2009). Thyroid Function is Not Affected by Environmental Perchlorate Exposure in First Trimester Pregnant Women. Endocrine Society 91st Annual Meeting; USA.
Pearce EN, Lazarus JH, Smyth PP, et al. (2010). Perchlorate and thiocyanate exposure and thyroid function in first-trimester pregnant women. J Clin Endocrinol Metab. 95:3207–3215.
Pohlenz J, Rosenthal IM, Weiss RE, Jhiang SM, Burant C, Refetoff S. (1998). Congenital hypothyroidism due to mutations in the sodium/iodide symporter. Identification of a nonsense mutation producing a downstream cryptic 3′ splice site. J Clin Invest. 101:1028-1035.
Pohlenz J, Medeiros-Neto G, Gross JL, Silveiro SP, Knobel M, Refetoff S. (1997). Hypothyroidism in a Brazilian kindred due to iodide trapping defect caused by a homozygous mutation in the sodium/iodide symporter gene. Biochem Biophys Res Commun. 240: 488-491.
Portulano C, Paroder-Belenitsky M, Carrasco N. (2014). The Na+/I- symporter (NIS): Mechanism and medical impact. Endocr Rev. 35: 106-149.
Rhoden KJ, Cianchetta S, Stivani V, Portulano C, Galietta LJV, Romeo G. (2007). Cell-based imaging of sodium iodide symporter activity with the yellow fluorescent protein variant YFP-H148Q/I152L. Am. J. Physiol., 292, pp. C814–C823.
Schlosser PM. (2016). Revision of the affinity constant for perchlorate binding to the sodium-iodide symporter based on in vitro and human in vivo data. J Appl Toxicol. Dec;36(12):1531-1535.
Spitzweg C, Morris JC. (2010). Genetics and phenomics of hypothyroidism and goiter due to NIS mutations. Mol Cell Endocrinol. 322: 56-63.
Szinnai G, Kosugi S, Derrien C, Lucidarme N, David V, Czernichow P, Polak M. (2006). Extending the clinical heterogeneity of iodide transport defect (ITD): a novel mutation R124H of the sodium/iodide symporter gene and review of genotype-phenotype correlations in ITD. J Clin Endocrinol Metab. 91: 1199–1204.
Téllez Téllez R, Michaud Chacón P, Reyes Abarca C, Blount BC, Van Landingham CB, Crump KS, Gibbs JP (2005). Long-term environmental exposure to perchlorate through drinking water and thyroid function during pregnancy and the neonatal period. Thyroid. Sep; 15(9):963-75.
Thienpont B, Tingaud-Sequeira A, Prats E, Barat, C., Babin P.J, Raldua D, (2011). Zebrafish eleutheroembryos provide a suitable vertebrate model for screening chemicals that impair thyroid hormone synthesis. Environ Sci Technol 45, 7525-7532.
Tonacchera M, Agretti P, de Marco G, Elisei R, Perri A, Ambrogini E, De Servi M, Ceccarelli C, Viacava P, Refetoff S, Panunzi C, Bitti ML, Vitti P, Chiovato L, Pinchera A. (2003). Congenital hypothyroidism due to a new deletion in the sodium/iodide symporter protein. Clin Endocrinol. 59: 500–506.
Tonacchera M, Pinchera A, Dimida A, Ferrarini E, Agretti P, Vitti P, Santini F, Crump K, Gibbs J. (2004). Relative potencies and additivity of perchlorate, thiocyanate, nitrate, and iodide on the inhibition of radioactive iodide uptake by the human sodium iodide symporter. Thyroid. 14: 1012-1019.
Van Sande J, Massart C, Beauwens R, Schoutens A, Costagliola S, Dumont JE, Wolff J. (2003). Anion selectivity by the sodium iodide symporter. Endocrinology. 144: 247-252.
Vroye L, Beauwens R, Van Sande J, Daloze D, Braekman JC, Golstein PE. (1998). The Na+/I- co-transporter of th e thyroid: characterization of new inhibitors. Pflugers Archiv. 435:259-266.
Waltz F, Pillette L, Ambroise Y. (2010). A nonradioactive iodide uptake assay for sodium iodide symporter function. Anal Biochem. 396:91-95.
Wen G, Pachner LI, Gessner DK, Eder K, Ringseis R. (2016). Sterol regulatory element-binding proteins are regulators of the sodium/iodide symporter in mammary epithelial cells. J Dairy Sci. Nov;99(11):9211-9226.
Wolff J. (1964). Transport of iodide and other anions in the thyroid gland. Physiol Rev 44: 45-90.
Zoeller RT, Rovet J (2004). Timing of thyroid hormone action in the developing brain: clinical observations and experimental findings. J Neuroendocrinol. Oct;16(10):809-18.